ECM32 (SGD:S000000978)
GO-CAM causal activity model. Organism: Saccharomyces cerevisiae S288C.

Annotated activities:
- ECM32 has DNA helicase activity [PMID 9434351]
- ECM32 has mRNA binding [PMID 23222640]
- ECM32 acts in regulation of translational termination [PMID 10836794]
Other statements:
- ECM32 (located in cytoplasmic stress granule) [PMID 23222640]
- ECM32 (located in cytoplasmic stress granule) [PMID 26777405]